# Epiandrosterone
KEGG compound C07635

Properties
* Formula: C19H30O2
* Exact mass: 290.2246
* Mol weight: 290.44

Reactions
* Epiandrosterone + NAD+ <=> 5alpha-Androstane-3,17-dione + NADH + H+ (R09956, EC 1.1.1.51)

Pathways
* Steroid degradation (map00984)
* Microbial metabolism in diverse environments (map01120)

Classification
* Lipids > ST  Sterol lipids > ST02 Steroids > ST0202 C19 steroids (androgens) and derivatives

Cross-references
* CAS: 481-29-8
* PubChem: 9837
* ChEBI: 541975
* LIPIDMAPS: LMST02020023
* PDB-CCD: AOX[PDBj]
* NIKKAJI: J9.233I
